LINC03042 (Homo sapiens): relations recorded in Comparative Toxicogenomics Database

LINC03042 is affected by aflatoxin B1 [PMID 27153756]; benzo[a]pyrene [PMID 27901495, 30157460]; benzo[e]pyrene [PMID 30157460]; methapyrilene [PMID 30157460]; valproic acid [PMID 29154799].